Organism: Homo sapiens
Source: CollecTRI2
Regulator class: candidate transcription cofactor
Content: signed links from curated resources and from text mining of abstracts (ExTRI2); counts in brackets are statements of an increase or a decrease

Activated targets (17):
- SOD2 (superoxide dismutase 2): ExTRI2 (2 up, 0 down); PMID 25307178
- CCNB1 (cyclin B1): ExTRI2 (3 up, 2 down); PMID 28914995, 26548724, 20531280, 21695596, 22420896
- FGF12 (fibroblast growth factor 12): ExTRI2; PMID 33629303
- ABCB1 (ATP binding cassette subfamily B member 1): ExTRI2; PMID 28914995, 26315299
- VEGFA (vascular endothelial growth factor A): ExTRI2; PMID 27579887, 22420896
- CCN2 (cellular communication network factor 2): ExTRI2; PMID 25315189
- KDR (kinase insert domain receptor): ExTRI2; PMID 22420896
- AKT1 (AKT serine/threonine kinase 1): ExTRI2 (4 up, 0 down); PMID 29163683, 33629303, 32596388
- CDK4 (cyclin dependent kinase 4): ExTRI2; PMID 27579887
- GPX6 (glutathione peroxidase 6): ExTRI2; PMID 24392144
- HK1 (hexokinase 1): ExTRI2; PMID 24392144
- MMP9 (matrix metallopeptidase 9): ExTRI2 (3 up, 1 down); PMID 26548724, 21695596, 25315189
- VEGFC (vascular endothelial growth factor C): ExTRI2; PMID 29163683, 25796505
- CCND3 (cyclin D3): ExTRI2; PMID 27579887
- BCL2 (BCL2 apoptosis regulator): ExTRI2 (3 up, 1 down); PMID 28914995, 20531280, 30854121, 25307178, 22504871, 22420896
- BCL2L1 (BCL2 like 1): ExTRI2; PMID 25307178
- PCNA (proliferating cell nuclear antigen): ExTRI2; PMID 25315189

Repressed targets (11):
- BAX (BCL2 associated X, apoptosis regulator): ExTRI2 (0 up, 2 down); PMID 30854121, 22420896
- CASP3 (caspase 3): ExTRI2 (0 up, 2 down); PMID 29163683, 25315189
- CDH1 (cadherin 1): ExTRI2 (1 up, 2 down); PMID 29163683, 25796505, 26290438, 4842562
- CDH2 (cadherin 2): ExTRI2 (0 up, 2 down); PMID 26290438, 4842562
- COL11A2 (collagen type XI alpha 2 chain): ExTRI2; PMID 25315189
- CYCS (cytochrome c, somatic): ExTRI2; PMID 29163683
- IGFBP1 (insulin like growth factor binding protein 1): ExTRI2 (1 up, 1 down); PMID 30377405
- MIR340 (microRNA 340): ExTRI2; PMID 26394192
- PARP1 (poly(ADP-ribose) polymerase 1): ExTRI2; PMID 29163683
- PRL (prolactin): ExTRI2 (4 up, 1 down); PMID 27579887, 30377405, 19160411
- VIM (vimentin): ExTRI2 (0 up, 2 down); PMID 26290438, 4842562

Targets with no sign in the literature, given a positive sign by the database's default rules (3):
- MMP2 (matrix metallopeptidase 2): ExTRI2; PMID 27579887
- PTGS2 (prostaglandin-endoperoxide synthase 2): ExTRI2; PMID 27579887
- TWIST1 (twist family bHLH transcription factor 1): ExTRI2; PMID 32315283

Regulator: HMGN5 (high mobility group nucleosome binding domain 5)
